MAIP1 (Homo sapiens): relations recorded in Comparative Toxicogenomics Database

MAIP1 is affected by 1-chloro-2,4-dinitrobenzene; 4,4'-sulfonyldiphenol [PMID 34186270]; Lactic Acid [PMID 30851411]; acrolein [PMID 32699268]; acrylamide [PMID 32763439]; alpha-pinene [PMID 32699268]; atrazine [PMID 22378314]; cylindrospermopsin [PMID 24921660]; doxorubicin [PMID 29803840]; hydrogen peroxide [PMID 20044591]; ozone [PMID 32699268]; paracetamol [PMID 22230336, 25704631]; perfluorooctanoic acid [PMID 26879310]; sunitinib [PMID 31533062]; volatile organic compound [PMID 32699268].